3,3'-diindolylmethane
Oryzias melastigma, Comparative Toxicogenomics Database, MeSH C016392

3,3'-diindolylmethane results in increased expression of mRNA:
- CGA, CYP17A1, ESR2, FSHB, FSHR, GNRH3, GNRHR, LHB, LHCGR (PMID 27092574)

3,3'-diindolylmethane results in decreased expression of mRNA:
- 1-SF, STAR, VTG1, VTG2 (PMID 27092574)

3,3'-diindolylmethane affects the expression of mRNA:
- CYP11A, CYP11B, GNRH1 (PMID 27092574)

3,3'-diindolylmethane results in increased expression of protein:
- RBP4, TBT-BP1 (PMID 27092574)

3,3'-diindolylmethane affects the expression of protein:
- 1-SF (PMID 27092574)
